tetrathionate oxidation

Organisms with evidence: Acidithiobacillus ferrooxidans
Source: MetaCyc

Identifier: PWY-6327
Pathway class: Tetrathionate Oxidation
Expected taxonomic range: Archaea; Bacteria

Reactions in order:
1. tetrathionate + H2O => S0 + thiosulfate + sulfate + H+ (RXN-10852)
   enzyme: tetrathionate hydrolase [Acidithiobacillus ferrooxidans], encoded by tetH (AFE_0029)

Genes (1): tetH
